Organism: Shewanella sp. (strain MR-4)

Sub-pathway: protein N(6)-(lipoyl)lysine from octanoyl-[acyl-carrier-protein]
Step 1 of 2: Octanoyltransferase, gene lipB (Shewmr4_0985), UniProt Q0HLK2, EC 2.3.1.181
  octanoyl-[ACP] + L-lysyl-[protein] = N(6)-octanoyl-L-lysyl-[protein] + holo-[ACP] + H(+) [RHEA:17665]
  Location: Cytoplasm
  Function: Catalyzes the transfer of endogenously produced octanoic acid from octanoyl-acyl-carrier-protein onto the lipoyl domains of lipoate-dependent enzymes. Lipoyl-ACP can also act as a substrate although octanoyl-ACP is likely to be the physiological substrate.
  Evidence for the pathway: by sequence model
Step 2 of 2: Lipoyl synthase, gene lipA (Shewmr4_0984), UniProt Q0HLK3, EC 2.8.1.8
  [[Fe-S] cluster scaffold protein carrying a second [4Fe-4S](2+) cluster] + N(6)-octanoyl-L-lysyl-[protein] + 2 oxidized [2Fe-2S]-[ferredoxin] + 2 S-adenosyl-L-methionine + 4 H(+) = [[Fe-S] cluster scaffold protein] + N(6)-[(R)-dihydrolipoyl]-L-lysyl-[protein] + 4 Fe(3+) + 2 hydrogen sulfide + 2 5'-deoxyadenosine + 2 L-methionine + 2 reduced [2Fe-2S]-[ferredoxin] [RHEA:16585]
  Cofactors: [4Fe-4S] cluster
  Location: Cytoplasm
  Evidence for the pathway: by sequence model

Pathway: protein lipoylation via endogenous pathway (protein modification) in Shewanella sp. (strain MR-4).
